# 2-amino-4-deoxychorismate synthase, glutamine amidotransferase component
KEGG ortholog K21175
Symbol: sgcD1
EC: 2.6.1.86

[Reactions catalysed]
- 2-Amino-2-deoxyisochorismate + L-Glutamate <=> Chorismate + L-Glutamine (R08956)

[Pathways]
- Biosynthesis of enediyne antibiotics (map01059)
- Metabolic pathways (map01100)
- Biosynthesis of secondary metabolites (map01110)

[Modules]
- C-1027 benzoxazolinate moiety biosynthesis, chorismate => benzoxazolinyl-CoA (M00826)

[Functional classification]
- Enzymes > 2. Transferases > 2.6  Transferring nitrogenous groups > 2.6.1  Transaminases > 2.6.1.86  2-amino-4-deoxychorismate synthase

[Cross-references]
- COG: COG0512

[References]
- Liu W et al. Biosynthesis of the enediyne antitumor antibiotic C-1027. Science 297:1170-3 (2002) doi:10.1126/science.1072110
- Van Lanen SG et al. Biosynthesis of the enediyne antitumor antibiotic C-1027 involves a new branching point in chorismate metabolism. Proc Natl Acad Sci U S A 105:494-9 (2008) doi:10.1073/pnas.0708750105
